Organism: Staphylococcus haemolyticus (strain JCSC1435)

Member: Thymidylate synthase, gene thyA (SH1479), UniProt Q4L6D7, EC 2.1.1.45
  dUMP + (6R)-5,10-methylene-5,6,7,8-tetrahydrofolate = 7,8-dihydrofolate + dTMP [RHEA:12104]
  Location: Cytoplasm
  Evidence for the pathway: by sequence model

Pathway: dTTP biosynthesis (pyrimidine metabolism) in Staphylococcus haemolyticus (strain JCSC1435).
